Pathway: hydrogen sulfide biosynthesis
Organism: Petrotoga mobilis (strain DSM 10674 / SJ95)

Class: Sulfur metabolism

Sub-pathway: sulfite from sulfate
Step 1 of 3: Sulfate adenylyltransferase, gene sat (Pmob_0713), UniProt A9BFU2, EC 2.7.7.4
  sulfate + ATP + H(+) = adenosine 5'-phosphosulfate + diphosphate [RHEA:18133]
  Evidence for the pathway: by sequence model
